MNXR162327: Transport of ProArgAsp, Extracellular

Reaction: PMF [side 1] + Prolyl-Arginyl-Aspartate [side 1] = PMF [side 2] + Prolyl-Arginyl-Aspartate [side 2]
Mass and charge balanced. Transport between compartments.
Compounds:
- PMF (MNXM01; mnx:PMF), H, charge 1, SMILES [H+]
- Prolyl-Arginyl-Aspartate (MNXM744848; biggM:proargasp), C15H26N6O6, charge 0, SMILES NC(=[NH2+])NCCC[C@H](NC(=O)C1CCCN1)C(=O)N[C@H](CC(=O)[O-])C(=O)O

The same reaction in each source database:
- BiGG PROARGASPt (Transport of ProArgAsp, Extracellular): H+ [cytosol] + Prolyl-Arginyl-Aspartate [cytosol] = H+ [extracellular] + Prolyl-Arginyl-Aspartate [extracellular]
- VMH PROARGASPt: h [extracellular] + Prolyl-Arginyl-Aspartate [extracellular] => h [cytosol] + Prolyl-Arginyl-Aspartate [cytosol]
